Curated chemical-gene interactions, Comparative Toxicogenomics Database
Organism: Rodentia

Effects on cell and tissue processes:
- the compound results in increased positive regulation of intracellular estrogen receptor signaling pathway, in Uterus (PMID 30192161)

Compound: bisphenol S (MeSH C543008)
